ciprofibrate
organism not stated, Comparative Toxicogenomics Database, MeSH C019304

Ciprofibrate binds to protein:
- PPARA (PMID 16226225)

Ciprofibrate results in increased activity of protein:
- PPARA (PMID 22653878)

Interactions in context:
- ciprofibrate inhibits the reaction [1,4-bis(2-(3,5-dichloropyridyloxy))benzene promotes the reaction [NR1I3 protein binds to MED1 protein]] (PMID 17962186)
- ciprofibrate inhibits the reaction [NR1I3 protein binds to MED1 protein] (PMID 17962186)
- ciprofibrate inhibits the reaction [NR1I3 protein binds to NCOA2 protein] (PMID 17962186)
- ciprofibrate binds to and results in increased activity of PPARA protein (PMID 15833929, 18375545, 20208394)
